1,4-alpha-glucan-branching enzyme (GLC3, UniProt P32775)

Organism: Saccharomyces cerevisiae S288C
EC: 2.4.1.18

Reactions catalysed
Amylose => Glycogen